S1P receptor modulators and the cardiovascular autonomic nervous system in multiple sclerosis: a narrative review
S1P receptor modulators and the cardiovascular autonomic nervous system in multiple sclerosis: a narrative review. Victor Constantinescu, et al. Ther Adv Neurol Disord. 2022;15:17562864221133163. PMC9685213, F1

Short- and long-term effects of S1P receptor modulators on blood pressure regulation. S1P signaling pathway plays an essential role in vasoreactivity and vascular permeability. Blood flow exerts shear stress on the vessel’s endothelial wall, which activates the S1P endothelial pathway signaling through G protein–coupled S1P receptors. The nitric oxide (NO) produced by endothelial NO synthase (eNOS) after S1P/S1PR1 activation cascade is critical for blood pressure homeostasis by generating vasorelaxation. Initially, S1P receptor modulators (S1PR-Ms) act as potent agonists on S1PR1 that induce transient endothelium-dependent vasodilation. S1PR1 downregulation consecutive to S1PR overstimulation converts S1PR-M in functional antagonists. Pharmacological inhibition of S1PR1 decreases the eNOS/NO activation in response to shear stress and reduces flow-mediated vasodilation. Concomitantly, there is an increase in S1PR2 and S1PR3 expressions in vascular smooth muscle cells that generates sustained vasoconstriction via PKC/Rho/ROCK signaling pathway activation. Therefore, S1PR modulators can shift to a higher-than-normal blood pressure value due to impaired endothelial-dependent vasodilation and predominant S1PR2- and S1PR3-mediated vasoconstriction.Source: Created with BioRender.com.Akt, Akt kinase; eNOS, endothelial nitric oxide (NO) synthase; PKB, protein kinase B; PKC, protein kinase C; ROCK, rho-associated kinase; S1PR-M, sphingosine 1-phosphate receptor (S1PR) modulator; SPNS2, spinster homolog 2, S1P transporter; stress fibers, contractile actomyosin bundles.
